Receptor: Gria3
Organism: Mus musculus
Protein name: Glutamate receptor 3

Ligands in cell-cell communication lists:
Glu (made or released through Gls+Slc17a6+Slc17a7+Slc17a8): listed by NeuronChatDB; Neurotransmitter
L-Glutamic acid: listed by MEBOCOST; metabolite receptor; PMID 30029590, 32839935
Prrt1 (Proline-rich transmembrane protein 1): listed by ConnectomeDB2025; PMID 34408636
Ptprf (Receptor-type tyrosine-protein phosphatase F): listed by NicheNet v1; predicted
Slc17a6+Gls: listed by CellChatDB v2; Glutamate signalling; non-protein signaling; PMID 24155668, 14612154
Slc17a6+Gls2: listed by CellChatDB v2; Glutamate signalling; non-protein signaling; PMID 24155668, 14612154
Slc17a7+Gls: listed by CellChatDB v2; Glutamate signalling; non-protein signaling; PMID 24155668, 14612154
Slc17a7+Gls2: listed by CellChatDB v2; Glutamate signalling; non-protein signaling; PMID 24155668, 14612154
Slc17a8+Gls: listed by CellChatDB v2; Glutamate signalling; non-protein signaling; PMID 24155668, 14612154
Slc17a8+Gls2: listed by CellChatDB v2; Glutamate signalling; non-protein signaling; PMID 24155668, 14612154
Slc1a1+Gls: listed by CellChatDB v2; Glutamate signalling; non-protein signaling; PMID 24155668, 14612154
Slc1a1+Gls2: listed by CellChatDB v2; Glutamate signalling; non-protein signaling; PMID 24155668, 14612154
Slc1a2+Gls: listed by CellChatDB v2; Glutamate signalling; non-protein signaling; PMID 24155668, 14612154
Slc1a2+Gls2: listed by CellChatDB v2; Glutamate signalling; non-protein signaling; PMID 24155668, 14612154
Slc1a3+Gls: listed by CellChatDB v2; Glutamate signalling; non-protein signaling; PMID 24155668, 14612154
Slc1a3+Gls2: listed by CellChatDB v2; Glutamate signalling; non-protein signaling; PMID 24155668, 14612154
Slc1a6+Gls: listed by CellChatDB v2; Glutamate signalling; non-protein signaling; PMID 24155668, 14612154
Slc1a6+Gls2: listed by CellChatDB v2; Glutamate signalling; non-protein signaling; PMID 24155668, 14612154
Slc1a7+Gls: listed by CellChatDB v2; Glutamate signalling; non-protein signaling; PMID 24155668, 14612154
Slc1a7+Gls2: listed by CellChatDB v2; Glutamate signalling; non-protein signaling; PMID 24155668, 14612154